Organism: Homo sapiens
EC: 1.8.3.2
General function: Involved in thiol oxidase activity
Specific function: Isoform 1: FAD-dependent sulfhydryl oxidase. Within the mitochondrial intermembrane space, participates in a chain of disulfide exchange reactions with MIA40, that generate disulfide bonds in a number of resident proteins with twin Cx3C and Cx9C motifs. Isoform 2: May act as an autocrine hepatotrophic growth factor promoting liver regeneration.
Domains: Evr1_Alr (PF04777)

Reactions
R'C(R)SH+Oxygen = R'C(R)S-S(R)CR'+Hydrogen peroxide (experimental data)

Associated metabolites
FAD; Oxygen; Hydrogen peroxide

Gene Ontology
Biological process: protein targeting to mitochondrion; cellular protein metabolic process; cell proliferation; spermatogenesis
Cellular component: extracellular region; mitochondrion; mitochondrial intermembrane space
Function: oxidoreductase activity, acting on a sulfur group of donors; oxidoreductase activity, acting on a sulfur group of donors, oxygen as acceptor; thiol oxidase activity; catalytic activity; oxidoreductase activity
Molecular function: thiol oxidase activity
Process: oxidation reduction; metabolic process

References
PMID 15489334, PMID 18669648, PMID 15616553, PMID 10712775, PMID 8575761, PMID 19409522

Protein: FAD-linked sulfhydryl oxidase ALR (gene GFER, UniProt P55789, HMDBP08263, locus 16p13.3-p13.12); also called Augmenter of liver regeneration, Hepatopoietin, hERV1